Lipid IV(A) biosynthesis in Salmonella dublin (strain CT_02021853)

Class: Glycolipid biosynthesis

Sub-pathway: lipid IV(A) from (3R)-3-hydroxytetradecanoyl-[acyl-carrier-protein] and UDP-N-acetyl-alpha-D-glucosamine
Step 1 of 6: Acyl-[acyl-carrier-protein]--UDP-N-acetylglucosamine O-acyltransferase, gene lpxA (SeD_A0250), UniProt B5FJ28, EC 2.3.1.129
  a (3R)-hydroxyacyl-[ACP] + UDP-N-acetyl-alpha-D-glucosamine = a UDP-3-O-[(3R)-3-hydroxyacyl]-N-acetyl-alpha-D-glucosamine + holo-[ACP] [RHEA:67812]
  Location: Cytoplasm
  Evidence for the pathway: by sequence model
Step 2 of 6: UDP-3-O-acyl-N-acetylglucosamine deacetylase, gene lpxC (SeD_A0143), UniProt B5FI78, EC 3.5.1.108
  a UDP-3-O-[(3R)-3-hydroxyacyl]-N-acetyl-alpha-D-glucosamine + H2O = a UDP-3-O-[(3R)-3-hydroxyacyl]-alpha-D-glucosamine + acetate [RHEA:67816]
  Cofactors: Zn(2+)
  Function: Catalyzes the hydrolysis of UDP-3-O-myristoyl-N-acetylglucosamine to form UDP-3-O-myristoylglucosamine and acetate, the committed step in lipid A biosynthesis.
  Evidence for the pathway: by sequence model
Step 4 of 6: UDP-2,3-diacylglucosamine hydrolase, gene lpxH (SeD_A0583), UniProt B5FLP5, EC 3.6.1.54
  UDP-2-N,3-O-bis[(3R)-3-hydroxytetradecanoyl]-alpha-D-glucosamine + H2O = 2-N,3-O-bis[(3R)-3-hydroxytetradecanoyl]-alpha-D-glucosaminyl 1-phosphate + UMP + 2 H(+) [RHEA:25213]
  Cofactors: Mn(2+)
  Location: Cell inner membrane; Peripheral membrane protein; Cytoplasmic side
  Function: Hydrolyzes the pyrophosphate bond of UDP-2,3-diacylglucosamine to yield 2,3-diacylglucosamine 1-phosphate (lipid X) and UMP by catalyzing the attack of water at the alpha-P atom. Involved in the biosynthesis of lipid A, a phosphorylated glycolipid that anchors the lipopolysaccharide to the outer membrane of the cell.
  Evidence for the pathway: by sequence model
Step 5 of 6: Lipid-A-disaccharide synthase, gene lpxB (SeD_A0251), UniProt B5FJ29, EC 2.4.1.182
  2-N,3-O-bis[(3R)-3-hydroxytetradecanoyl]-alpha-D-glucosaminyl 1-phosphate + UDP-2-N,3-O-bis[(3R)-3-hydroxytetradecanoyl]-alpha-D-glucosamine = lipid A disaccharide (E. coli) + UDP + H(+) [RHEA:22668]
  a lipid X + a UDP-2-N,3-O-bis[(3R)-3-hydroxyacyl]-alpha-D-glucosamine = a lipid A disaccharide + UDP + H(+) [RHEA:67828]
  Evidence for the pathway: by sequence model
Step 6 of 6: Tetraacyldisaccharide 4'-kinase, gene lpxK (SeD_A1050), UniProt B5FQ58, EC 2.7.1.130
  a lipid A disaccharide + ATP = a lipid IVA + ADP + H(+) [RHEA:67840]
  Function: Transfers the gamma-phosphate of ATP to the 4'-position of a tetraacyldisaccharide 1-phosphate intermediate (termed DS-1-P) to form tetraacyldisaccharide 1,4'-bis-phosphate (lipid IVA).
  Evidence for the pathway: by sequence model
